Target: SMYD4
Organism: Homo sapiens
Identifier: Q8IYR2
Protein name: Protein-lysine N-methyltransferase SMYD4

Regulation collected from pathway and interaction resources:
1. AR (Androgen receptor) regulates transcription of SMYD4 [HTRIdb; PMID 20610535]

Intercellular roles and location: intracellular, transmembrane